The Putative Sulfate Exporter (PSE) Family (TC 2.A.98)

Transporter Classification Database family. Class 2: Electrochemical Potential-driven Transporters; subclass 2.A: Porters (uniporters, symporters, antiporters). Superfamily: CPA Superfamily. 14 transport systems.

2.A.98.1.1  Cysteate-inducible putative sulfate efflux pump, SuyZ (Rein et al., 2005).BacteriaSuyZ of Paracoccus pantotrophus (AAS78796)
Substrates: sulfate
Protein: tauZ (Q6RH51) - UPF0324 membrane protein TauZ - Paracoccus pantotrophus (Thiosphaera pantotropha) - 11 TMS - Cell membrane / Multi-pass membrane protein
PMIDs: 15073291
Pfam: PF03601

2.A.98.1.2  Taurine-inducible putative sulfate exporter, TauZ (Rein et al., 2005)BacteriaTauZ of Paracoccus denitrificans (Q6RH59; 338 aas)
Substrates: sulfate
Protein: tauZ (Q6RH59) - UPF0324 membrane protein TauZ - Paracoccus denitrificans - 11 TMS - Cell membrane / Multi-pass membrane protein
PMIDs: 15073291
Pfam: PF03601

2.A.98.1.3  YeiH putative efflux pumpBacteriaYeiH of E. coli (NP_416663)
Protein: yeiH (P62723) - UPF0324 inner membrane protein YeiH - Escherichia coli (strain K12) - 10 TMS - Cell inner membrane / Multi-pass membrane protein
PMIDs: 9278503, 16738553, 15919996
Pfam: PF03601

2.A.98.1.4  Membrane Protein (339 aas; 11 putative TMSs) (gives e-7 with MadM (2.A.70.1.1 in a TC Blast search).
Example: Membrane protein of Streptococcus porcinus (F3LB58) [Bacteria]
Protein: F3LB58 - Putative membrane protein - Streptococcus porcinus str. Jelinkova 176 - 11 TMS - Cell membrane / Multi-pass membrane protein
Pfam: PF03601

2.A.98.1.5  Uncharacterized protein of 355 aas and 8 TMSs.
Example: UP of Polysphondylium pallidum
Protein: D3B7R7 - Probable membrane protein - Polysphondylium pallidum (strain ATCC 26659 / Pp 5 / PN500) - 8 TMS

2.A.98.1.6  Uncharacterized protein of 538 aas and 13 TMSs.
Example: UP of Mucor circinelloides (Mucormycosis agent) (Calyptromyces circinelloides)
Protein: S2JQB2 - Uncharacterized protein - Mucor circinelloides f. circinelloides (strain 1006PhL) (Mucormycosis agent) - 13 TMS

2.A.98.1.7  Uncharacterized protein of 480 aas and 12 TMSs in a 4 + 4 + 4 arrangement.
Example: UP of Desulfovibrio desulfuricans
Protein: F0JDW0 - Uncharacterized protein family UPF0324 - Desulfovibrio desulfuricans ND132 - 12 TMS - Cell membrane / Multi-pass membrane protein

2.A.98.2.1  Conserved hypothetical protein with 10 putative TMSs
Example: ORF of Archaeoglobus fulgidus (O28652) [Archaea]
Protein: AF_1621 (O28652) - UPF0324 membrane protein AF_1621 - Archaeoglobus fulgidus (strain ATCC 49558 / DSM 4304 / JCM 9628 / NBRC 100126 / VC-16) - 11 TMS - Cell membrane / Multi-pass membrane protein
PMIDs: 9389475
Pfam: PF03601

2.A.98.3.1  Uncharacterized DUF819 domain-containing protein of 419 aas and 11 TMSs.
Example: UP of Flavobacterium gillisiae
Protein: WP_091089264.1 - DUF819 domain-containing protein - Flavobacterium gillisiae - 11 TMS

2.A.98.3.2  DUF819 domain-containing proteinof 387 aas and 11 TMSs.
Example: DUF819 protein of Facklamia miroungae
Protein: WP_090288866.1 - DUF819 domain-containing protein - Facklamia miroungae - 11 TMS

2.A.98.3.3  DUF819 family protein of 407 aas and 12 TMSs in a 6 + 6 TMS arrangement.
Example: DUF819 protein of Scopulibacillus daqui
Protein: WP_205003003.1 - DUF819 family protein - Scopulibacillus daqui - 11 TMS

2.A.98.3.4  DUF819 protein of 602 aas and 11 or 12 TMSs in a 3 + 3 or 4 +2 + 2 + 1 TMS arrangement.
Example: DUF819 protein of Toxoplasma gondii
Protein: KFG45662.1 - putative transmembrane protein - Toxoplasma gondii GAB2-2007-GAL-DOM2 - 11 TMS

2.A.98.3.5  Uncharacterized protein of 605 aas and 12 TMSs in a 3 + 4 + 2 + 2 + 1 TMS arrangement.
Example: UP of Besnoitia besnoiti
Protein: XP_029219330.1 - hypothetical protein BESB_062080 - Besnoitia besnoiti - 11 TMS

2.A.98.3.6  Uncharacterized protein of 522 aas and 12 TMSs in a 6 + 6 TMS arrangement.
Example: UP of Plasmodium falciparum
Protein: XP_001350052.1 - conserved protein, unknown function - Plasmodium falciparum 3D7 - 13 TMS